Pathway figure: Conformational Change-Induced Repeat Domain Expansion Regulates Rap Phosphatase Quorum-Sensing Signal Receptors
Paper: Conformational Change-Induced Repeat Domain Expansion Regulates Rap Phosphatase Quorum-Sensing Signal Receptors. Vijay Parashar, et al. PLoS Biol. 2013 Mar;11(3):e1001512. PMC3601965, F1

Caption: Secreted oligopeptide signals are synthesized as immature pro-peptides, which are then processed and secreted. The mature oligopeptides bind to and regulate histidine kinases belonging to two-component or phosphorelay signal transduction systems, or the oligopeptides otherwise bind to oligopeptide permeases, which import the oligopeptides into the cell. Here the oligopeptides bind to and regulate (activate or, in some cases, inhibit) the activity of DNA binding transcription factors, such as Streptococcus Rgg, Bacillus PlcR and NprR, or Enterococcus PrgX. Alternatively, the oligopeptides bind to and regulate the Bacillus Rap proteins. The Rap proteins function as phosphatases targeting intermediate response regulators such as Spo0F belonging to the sporulation phosphorelay pathway that activates (phosphorylates) the master response regulator Spo0A, or the Rap proteins function as transcriptional anti-activators targeting response regulator transcription factors such as ComA and DegU. H, histidine; D, aspartate; P, phosphoryl group; Pi, inorganic phosphate; REC, receiver domain; DBD, DNA Binding Domain.
